Signaling by leptin, Wnt, and Beta-catenin in the regulation of Beta-cell proliferation
Human β-Cell Proliferation and Intracellular Signaling Part 2: Still Driving in the Dark Without a Road Map. Ernesto Bernal-Mizrachi, et al. Diabetes. 2014 Mar;63(3):819-831. PMC3931400, F3

Signaling by leptin, Wnt, and β-catenin in the regulation of β-cell proliferation. A: In murine models, leptin acts via the JAK-STAT pathway to inhibit PTEN and also modulate Akt/PKB and p70S6k. Akt/PKB, which is also activated by growth factor (insulin/IGF-1) signaling, modulates GSK3β. The Wnt/frizzled pathway also regulates GSK3β, which blocks phosphorylation of β-catenin to control the expression of Lef/Tcf7L2 and cyclin D2 and potentially cyclin D1 and cMyc to activate the cell cycle and regulate proliferation. GLP-1 receptor signaling activated by GLP-1 or exendin-4 leads to elevation of cAMP and activation of protein kinase A, which can directly or indirectly via the MEK/ERK1/2 pathway phosphorylate β-catenin. Activation of the insulin or IGF-1 receptors leads to phosphorylation of serine/threonine residues in IRS2, activation of PI3K and Akt/PKB, which can, in turn, phosphorylate and inactivate GSK3β. B: In human β-cells, leptin receptors, GLP-1 receptors, and elements of the Wnt signaling pathway have been reported. However, the downstream proteins (marked in gray) that link to the proliferation response are not fully understood. (A high-quality color representation of this figure is available in the online issue.)

Possible Homo sapiens genes, matched automatically to the figure's text: CDH1, CTNNB1, PTEN, SOCS3, GSK3B, APC, CCND1, PITX2, TCF7L2, CCND2, IRS1, IRS2
